Haloperidol-induced extrapyramidal side effects through the striatal mTOR/S6K axis
Mechanistic/mammalian target of rapamycin and side effects of antipsychotics: insights into mechanisms and implications for therapy. Chuanjun Zhuo, et al. Transl Psychiatry. 2022;12:13. PMC8748807, F2

Haloperidol, as a pure dopamine 2 receptor (D2R) antagonist, competitively blocks post-synaptic D2R in the striatum through an unidentified effector to promote mTOR pathway activation. Haloperidol-induced activation of mTORC1, rather than mTORC2, acts on its target downstream effectors ribosomal protein S6 kinase (S6K) and phosphorylation ribosomal protein (pS6) to promote translation and protein biosynthesis in medium spiny neurons (MSNs), alter spine density, and cause extrapyramidal motor disorders. The mTOR/S6K axis may translate D2R antagonist (e.g., haloperidol)-mediated signaling into extrapyramidal side effects. DA dopamine, D2R dopamine 2 receptor, mTOR the mammalian target of rapamycin, mTORC1 the mammalian target of rapamycin complex 1, MSNs medium spiny neurons, pS6 ribosomal protein S6, S6K ribosomal protein S6 kinase.

Text mining of the figure suggests these Mus musculus genes: Mtor, da, Msn
